Reaction: beta-D-glucose + beta2-tomatine = tomatine + H2O
Mass and charge balanced.
Compounds:
- beta-D-glucose (MNXM1364060; chebi:15903), C6H12O6, charge 0, SMILES OC[C@H]1O[C@@H](O)[C@H](O)[C@@H](O)[C@@H]1O
- beta2-tomatine (MNXM491993; metacycM:CPD-18763), C44H73NO16, charge 0, SMILES C[C@H]1CC[C@]2(NC1)O[C@H]1C[C@H]3[C@@H]4CC[C@H]5C[C@@H](O[C@@H]6O[C@H](CO)[C@H](O[C@@H]7O[C@H](CO)[C@@H](O)[C@H](O[C@@H]8OC[C@@H](O)[C@H](O)[C@H]8O)[C@H]7O)[C@H](O)[C@H]6O)CC[C@]5(C)[C@H]4CC[C@]3(C)[C@H]1[C@@H]2C
- tomatine (MNXM740953; chebi:9630), C50H83NO21, charge 0, SMILES C[C@H]1CC[C@]2(NC1)O[C@H]1C[C@H]3[C@@H]4CC[C@H]5C[C@@H](O[C@@H]6O[C@H](CO)[C@H](O[C@@H]7O[C@H](CO)[C@@H](O)[C@H](O[C@@H]8OC[C@@H](O)[C@H](O)[C@H]8O)[C@H]7O[C@@H]7O[C@H](CO)[C@@H](O)[C@H](O)[C@H]7O)[C@H](O)[C@H]6O)CC[C@]5(C)[C@H]4CC[C@]3(C)[C@H]1[C@@H]2C
- H2O (WATER; mnx:WATER), H2O, charge 0, SMILES [H]O[H]

The same reaction in each source database:
- MetaCyc: alpha-tomatine + H2O => beta2-tomatine + beta-D-glucopyranose

Names: beta-glucosidase
EC numbers: 3.2.1.21 (beta-glucosidase)
Source identifiers: MetaCyc RXN18C3-14
MetaNetX MNXR165276
